Regulon: FMN regulon
Species: Bradyrhizobium sp. BTAi1
Database: RegPrecise 3
Biological process: Riboflavin biosynthesis
Effector: Flavin mononucleotide
Regulator family: RF00050
Regulog: FMN - Rhizobiales
Regulator type: RNA regulatory element
Size: 1 genes in 1 operons
Method: comparative genomics reconstruction; positions are relative to the first gene's start codon

Regulated operons:
Operon ribH2
  Element: CATGTTCTCAGGGCG... at -271 (score 97.6)
  ribH2 (BBta_1745): 6,7-dimethyl-8-ribityllumazine synthase (EC 2.5.1.9)
